cephalosporin P1 biosynthetic gene cluster (FunBGCs FBGC00469)

Organism: Acremonium chrysogenum ATCC 11550
Core enzymes: none

Genes, in cluster order
- cepC2 (ACRE_087520; KFH40563.1; 338 aa, +): short-chain dehydrogenase/reductase CepC2
- cepB4 (ACRE_087530; KFH40555.1; 535 aa, +): cytochrome P450 monooxygenase CepB4
- cepD2 (ACRE_087540; KFH40562.1; 484 aa, -): acetyltransferase CepD2

References: PMID 31860257, doi:10.1021/acschembio.9b00863